MNXR205474: reaction in the MetaNetX namespace

Reaction: (9Z,12Z,15Z,18Z,21Z)-tetracosapentaenoyl-CoA (MNXM1104016) + No description (MNXM1581081) + No description (MNXM1581085) + No description (MNXM1581092) + 6 O2 (MNXM735438) = 12 acetyl-CoA (MNXM1104266) + No description (MNXM1581084) + No description (MNXM1581093) + 6 H2O2 (MNXM732620)
Not balanced or not checked.

The same reaction in each source database:
- VMH HMR_3054: 1nad + 1coa + 6 O2 + 1h2o + tetracosapentaenoyl coenzyme A, n-3 => 1h + 1nadh + 12 Acetyl-CoA + 6 Hydrogen peroxide
